A KEGG ortholog group

Pathways:
  Biosynthesis of enediyne antibiotics (map01059)
  Metabolic pathways (map01100)
  Biosynthesis of secondary metabolites (map01110)

Modules:
  10-membered enediyne core biosynthesis, malonyl-CoA => 3-hydroxyhexadeca-4,6,8,10,12,14-hexaenoyl-ACP => 10-membered enediyne core (M00825)

Functional classification:
  KEGG Orthology (KO) > Brite Hierarchies > Protein families: metabolism > Polyketide biosynthesis proteins
  Polyketide biosynthesis proteins > Polyketide tailoring proteins > Others

This ortholog is enediyne biosynthesis protein CalE4.
KEGG ortholog K21171
Symbol: calE4

Cross-references:
  COG: COG0520

References:
  Ahlert J et al. The calicheamicin gene cluster and its iterative type I enediyne PKS. Science 297:1173-6 (2002) PMID:12183629
